Organism: Homo sapiens
Source: PhosphoSitePlus regulatory sites

Modified sites with a known effect (2):
- T195 phosphorylation: MMIARLDtQLKNKLI | function: intracellular localization | PMID 30254148
- S800 phosphorylation: LSEGSPGsSQSGSRH | function: intracellular localization | PMID 30254148

Protein: TRIM37 (tripartite motif containing 37)
Protein type: EC 6.3.2.-; Ligase; Oncoprotein; UBIQUITIN LIGASE; Ubiquitin conjugating system; Ubiquitin ligase
UniProt: O94972
